Polycystin-1-E-cadherin-beta-catenin-Flotillin-2 complex

Organism: Homo sapiens

Subunits
Cadherin-1 (CDH1, UniProt P12830). E-Cad/CTF2 promotes non-amyloidogenic degradation of Abeta precursors. Has a strong inhibitory effect on APP C99 and C83 production
Catenin beta-1 (CTNNB1, UniProt P35222). Involved in signal transduction through the Wnt pathway. Nuclear beta-catenin it involved in transcriptional regulation by association with transcription factors of the TCF/LEF family
Flotillin-2 (FLOT2, UniProt Q14254). May act as a scaffolding protein within caveolar membranes, functionally participating in formation of caveolae or caveolae-like vesicles. May be involved in epidermal cell adhesion and epidermal structure and function.
Polycystin-1 (PKD1, UniProt P98161). May be an ion-channel regulator. PKD1 and PKD2 may function through a common signaling pathway that is necessary for normal tubulogenesis. Involved in adhesive protein-protein and protein-carbohydrate interactions